Organism: Homo sapiens
Category: Metabolite Pathway / Metabolic

Summary
Metabolites of Etodolac are predicted with biotransformer.

Proteins
Cytochrome P450 1A2 (CYP1A2, P05177)

Compounds and other labels in the diagram
Etodolac; Liver

References
PMID 35536252, PMID 2575218, PMID 3755823, PMID 3462722

Pathway: Etodolac Predicted Metabolism Pathway (SMP0174630)